Reaction: Phosphatidylethanolamine(16:1(9Z)/22:6(4Z,7Z,10Z,13Z,16Z,19Z)) (MNXM1093864) + H2O (WATER) = a 1-acyl-sn-glycero-3-phosphoethanolamine (n-C16:1) (MNXM6601) + (4Z,7Z,10Z,13Z,16Z,19Z)-docosahexaenoate (MNXM7161)
Not balanced or not checked.

The same reaction in each source database:
- BiGG: H+ + Cervonic acid, C22:6 n-3 + 1-Acyl-sn-glycero-3-phosphoethanolamine (n-C16:1) = H2O H2O + Phosphatidylethanolamine(16:1(9Z)/22:6(4Z,7Z,10Z,13Z,16Z,19Z))

Names: Phospholipase A2 (16:1(9Z)/22:6(4Z,7Z,10Z,13Z,16Z,19Z)) (phosphatidylethanolamine)

Source identifiers: BiGG PLA2PE_HDE_DHA_c
MetaNetX MNXR160968
